Pathway figure: The Role of PPARG and Its Interaction with COX-2 in Pancreatic Cancer
Paper: The Role of PPAR-γ and Its Interaction with COX-2 in Pancreatic Cancer. Guido Eibl. PPAR Res. 2008;2008:326915. PMC2442877, Figure 1
Candidate Homo sapiens genes, from OCR of the figure and alias matching: COX11, COX10, COX5A, COX7B2, COX8A, COX7B, COX15, COX4I2, COX5B, COX8C, COX6B2, COX7A2, COX7A1, COX17, COX6A1, COX6A2, COX4I1, COX6B1

Caption: Possible interactions between the COX-2 and PPAR-γ pathways: polyunsaturated fatty acids (PUFAs) are substrates for cyclooxygenase-2 (COX-2) enzymes leading to the formation of various prostaglandins (PGs). Certain PUFAs and PGs can also activate PPAR-γ. Selective and nonselective COX-2 inhibitors (COX Inh) block PG formation by COX-2 but can also at higher concentrations activate PPAR-γ. Solid arrows indicate activation; dashed arrow indicates metabolic pathway; blocked arrow indicates inhibition.
